HMGCR (Homo sapiens): relations recorded in Comparative Toxicogenomics Database
Pathway Commons computed the links between genes from records about chemicals. Many just mean that two genes share a chemical or a treatment in the cited papers.

HMGCR catalyses a step that precedes the step catalysed by ABCA1 [PMID 20372816, 23063590]; ABCG1 [PMID 20372816, 23063590]; APOA1 [PMID 12531903, 20056921, 23063590]; CES1 [PMID 8049197, 11015575, 12773168]; CYP11A1 [PMID 10888668, 11226075, 16054388, 16199348, 19900470]; CYP27A1 [PMID 8078928, 8443234, 8496670, 9215552, 9660774, 11408283 and 9 more]; CYP3A4; CYP46A1 [PMID 14640697, 19286353]; CYP7A1 [PMID 1175606, 7925343, 11013305, 12700418, 15696852]; FGFR4 [PMID 15750181]; LCAT [PMID 4847537]; NPC1 [PMID 16174794, 23063590]; TMEM97 [PMID 18070364].
HMGCR changes the state of CASP3 [PMID 23063590, 28275691, 35385781]; CLEC4E [PMID 23063590, 26296894]; LDLR [PMID 6322751, 10395027, 18332269]; NOX1 [PMID 18332269, 20832062]; NR1I3 [PMID 16051528, 23063590]; PPARA [PMID 11779144, 23063590]; PTK2 [PMID 23063590, 35385781]; RXRA [PMID 11779144, 23063590]; SREBF1 [PMID 23063590, 27324795]; SREBF2 [PMID 23063590, 27324795]; VDR [PMID 16051528, 23063590].
HMGCR controls consumption of desmosterol.
HMGCR controls expression of APOB [PMID 20413733].
HMGCR controls production of cholesterol [PMID 23063590]; geranyl diphosphate [PMID 19856009].
HMGCR has its expression controlled by AHR [PMID 22234961]; AR [PMID 16751804]; CEBPA [PMID 23063590]; CGA [PMID 29366778]; IGF1 [PMID 29990518, 31075344]; KNG1 [PMID 23454145]; MIR590 [PMID 33677747]; NAT10 [PMID 35877022]; NOG [PMID 27188386]; PPARG [PMID 12044893]; SREBF2 [PMID 8138712, 8647822, 9482253, 9748295, 11394999, 14522948 and 7 more]; TP53 [PMID 26512780]; UBE2I [PMID 33677747].
HMGCR is affected by (+)-artemisinic acid [PMID 23063590]; (-)-epigallocatechin 3-gallate [PMID 32512070]; (24S)-24-hydroxycholesterol [PMID 7751816]; 1,3-dichloropropan-2-ol [PMID 24333398, 29305303, 30092300]; 1,8-cineole [PMID 24613879]; 17beta-hydroxy-17-methylestra-4,9,11-trien-3-one [PMID 16751804]; 17beta-hydroxy-5alpha-androstan-3-one [PMID 29581250]; 2,2',4,4',5,5'-hexachlorobiphenyl [PMID 34627992]; 2,2',4,4'-Tetrabromodiphenyl ether [PMID 30294300, 31173147]; 2,2'-Dihydroxy-4-methoxybenzophenone [PMID 32407875]; 2,3,7,8-tetrachlorodibenzodioxine [PMID 17101203, 20005886, 20106945, 21215274, 21632981, 22977169 and 3 more]; 2,4-dibromophenol [PMID 17447562]; 22-Hydroxycholesterol [PMID 19426978]; 24,25-dihydrolanosterol [PMID 18024962]; 25-hydroxycholesterol [PMID 7749852, 7751816, 9059514, 12477733, 18024962, 19260826 and 2 more]; 27-Hydroxycholesterol [PMID 7749852, 7751816, 7788503, 9059514, 11408283, 14614521 and 1 more]; 3,3',4,4',5-pentachlorobiphenyl [PMID 20574914, 23196670]; 3-chloropropane-1,2-diol [PMID 30878531]; 3beta-hydroxy-5alpha-cholest-8(14)-en-15-one [PMID 7751816]; 4-hydroxy-TEMPO [PMID 21257924]; 5-aza-2'-deoxycytidine [PMID 23300844]; 7-ketocholesterol [PMID 7751816, 23454145]; 9,9-bis(4-hydroxyphenyl)fluorene [PMID 35987080]; Archazolid B [PMID 25218289]; Arsenic [PMID 35994080].
HMGCR is affected by CGS-21680 [PMID 30825513]; Docetaxel [PMID 26512780]; GW 4064 [PMID 30611723]; GW 7647 [PMID 30611723]; Ganoderic acid A [PMID 29852127]; Glycidyl stearate [PMID 30878531]; HT-2 toxin [PMID 22982764]; N-nitrosodimethylamine [PMID 17547211]; Nicotine [PMID 23416264]; Polystyrenes [PMID 25102311]; Resveratrol [PMID 18611391, 21907337, 22153697, 23386644, 23557933, 24524197 and 1 more]; T-2 toxin [PMID 22982764, 34581912]; Triptolide [PMID 31557376]; Yessotoxin [PMID 30679557]; aflatoxin B1 [PMID 19770486, 21641981, 27153756]; all-trans-retinoic acid [PMID 33167477]; alliin [PMID 29305303]; arachidonic acid [PMID 16704987]; atorvastatin [PMID 9512650, 10357840, 10652993, 12056585, 12065722, 12612140]; avobenzone [PMID 31016361, 32407875]; azaspiracid [PMID 28939011]; azathioprine [PMID 22623647]; benzene [PMID 19162166]; benzo[a]pyrene [PMID 16269432, 17690111, 19931295, 20064835, 20106945, 21632981 and 2 more]; benzo[a]pyrene diol epoxide I [PMID 19150397].
HMGCR is affected by benzo[b]fluoranthene [PMID 16269432, 17690111]; benzofurans [PMID 17447562]; beta-naphthoflavone [PMID 22234961, 31225620]; betulin [PMID 27378817, 27447558]; bezafibrate [PMID 2044640]; bisphenol A [PMID 30903817, 31270304]; bisphenol F [PMID 31601247]; bucladesine [PMID 35987080]; butan-1-ol [PMID 29432896]; cadmium dichloride [PMID 24527689]; cadmium sulfate [PMID 18654764]; caffeine [PMID 29800656, 29958987, 30825513, 35688186]; carbamazepine [PMID 19566492]; chenodeoxycholic acid [PMID 33819548]; chlorpromazine [PMID 17052361]; cholesterol [PMID 10561571, 10698924, 12477733, 16581047, 17516993, 18024962]; chromium atom [PMID 17547211]; cisplatin [PMID 23300844, 27594783, 30871063]; clofibrate [PMID 16502264]; clozapine [PMID 16027736, 17052361]; cobalt dichloride [PMID 18654764, 19376846]; colforsin daropate hydrochloride [PMID 16751804, 16935330, 20726872, 30825513, 31557376]; copper(II) chloride [PMID 34921933]; copper(II) sulfate [PMID 12860252, 19549813]; cortisol [PMID 31075344].
HMGCR is affected by crizotinib [PMID 23707608]; crocidolite asbestos [PMID 21257924]; curcumin [PMID 16713233]; cyclosporin A [PMID 17516993, 19224547, 20106945, 21632981, 25562108, 32253466 and 1 more]; dehydroepiandrosterone [PMID 9059514]; deoxycholic acid [PMID 33819548]; deoxynivalenol [PMID 22982764]; dibenz[a,h]anthracene [PMID 16269432, 17690111]; dibenzo[a,l]pyrene [PMID 16269432]; dicrotophos [PMID 28302478]; dinophysistoxin 1 [PMID 28939011]; diuron [PMID 35967413]; dorsomorphin [PMID 27188386]; enniatin [PMID 25625232]; entinostat [PMID 27188386]; ethanol [PMID 22841563, 29432896]; ethyl methanesulfonate [PMID 23649840]; ezetimibe [PMID 17980884]; farnesol [PMID 12477733, 30611723]; fatty acid [PMID 32739470]; fingolimod hydrochloride [PMID 24356939]; flame retardant [PMID 17447562]; fluoxetine [PMID 37386098]; fluvastatin [PMID 8593127, 8729588, 9703316, 11335104, 15802384, 19496270]; formaldehyde [PMID 23649840].
HMGCR is affected by geraniol [PMID 8169651, 12477733, 15450939, 16462894, 23668785, 24875281 and 1 more]; geranyl diphosphate [PMID 19819230]; geranylgeraniol [PMID 12477733, 19819230]; glycochenodeoxycholic acid [PMID 33819548]; glycocholic acid [PMID 33819548]; glycodeoxycholic acid [PMID 33819548]; haloperidol [PMID 16027736, 17052361]; hydrogen peroxide [PMID 12414654, 18032389]; hydroxychloroquine [PMID 28975700]; isobutanol [PMID 29432896]; isoquercitrin [PMID 18032389]; isotretinoin [PMID 20436886]; ketoconazole [PMID 16935330, 37077353]; lead diacetate; lead(II) chloride [PMID 18654764]; linalool [PMID 21944868, 24613879]; lipid [PMID 12477733]; lipopolysaccharide [PMID 29958987, 33677747]; lovastatin [PMID 2247468, 2253372, 3275891, 8169651, 8517861, 8593127 and 7 more]; menadione [PMID 12414654, 21257924]; methimazole [PMID 29990518]; methyl methanesulfonate [PMID 23649840]; methylarsonous acid [PMID 20024957, 24625837]; mevalonic acid [PMID 12477733, 21944868]; mevalonolactone [PMID 3042028, 12477733].
HMGCR is affected by mifepristone [PMID 31075344]; mono(2-ethylhexyl) phthalate [PMID 23118965]; nickel dichloride [PMID 17312168]; obeticholic acid [PMID 27939613]; octocrylene [PMID 34864131]; okadaic acid [PMID 28939011]; olanzapine [PMID 17052361]; oleic acid [PMID 30611723]; oligomycin [PMID 23454145]; oxybenzone [PMID 32407875]; paracetamol [PMID 18246545, 29067470, 33387578, 33819548]; perflubron [PMID 25871633]; perfluorononanoic acid [PMID 21641976, 32588087]; perfluorooctane-1-sulfonic acid [PMID 17560707, 19429403, 20936131, 23074026, 32253466, 32588087 and 1 more]; perfluorooctanoic acid [PMID 19162173, 19429403, 23399300, 23978341, 25092180, 26942110 and 6 more]; phenylmercury acetate [PMID 26272509, 27188386]; phenylpropanolamine [PMID 27756839]; phorbol 13-acetate 12-myristate [PMID 12044893]; picoxystrobin [PMID 33512557]; pioglitazone [PMID 12044893]; piroxicam [PMID 21858171]; potassium chromate [PMID 22714537]; potassium dichromate [PMID 17547211, 23608068, 23718831]; pravastatin [PMID 8517861, 8593127, 12044893, 12105140, 14987988, 15616150 and 3 more]; pregnenolone [PMID 9059514].
HMGCR is affected by progesterone [PMID 18070364, 23012394]; propiconazole [PMID 28970091, 30047161, 36291160]; quercetin [PMID 21632981]; quinolin-8-ol [PMID 21632981]; risperidone [PMID 17052361]; rotenone [PMID 23454145, 33512557]; silibinin [PMID 25294820]; simvastatin [PMID 1627634, 8517861, 8593127, 9512650, 9653895, 9763219 and 23 more]; sirolimus [PMID 17516993]; stigmasterol [PMID 23454145]; sunitinib [PMID 31533062]; tebuconazole [PMID 30458266, 36291160]; tert-butyl hydroperoxide [PMID 12414654]; testosterone [PMID 33359661]; thapsigargin [PMID 22378314, 29453283]; torkinib [PMID 30679557]; triacsin C [PMID 16704987]; tributyl phosphate [PMID 30966736]; trichostatin A [PMID 28542535]; triphenyl phosphate [PMID 30589522, 30966736]; troglitazone [PMID 12044893]; tunicamycin [PMID 22378314, 29453283]; urethane [PMID 28818685]; valproic acid [PMID 19566492, 20726872, 22045034, 23179753, 25979313, 27188386 and 2 more]; ziprasidone [PMID 17052361].
HMGCR is in a complex with KAT2B; SREBF2.